RHEA:50880: teichoic acid glycerol-phosphate transferase

Enzyme classification: EC 2.7.8.45, teichoic acid glycerol-phosphate transferase
Equation: 4-O-[(2R)-glycerylphospho]-N-acetyl-beta-D-mannosaminyl-(1->4)-N-acetyl-alpha-D-glucosaminyl di-trans,octa-cis-undecaprenyl diphosphate + CDP-glycerol = 4-O-[di(2R)-glycerylphospho]-N-acetyl-beta-D-mannosaminyl-(1->4)-N-acetyl-alpha-D-glucosaminyl di-trans,octa-cis-undecaprenyl diphosphate + CMP + H(+)
Participants:
- 4-O-[(2R)-glycerylphospho]-N-acetyl-beta-D-mannosaminyl-(1->4)-N-acetyl-alpha-D-glucosaminyl di-trans,octa-cis-undecaprenyl diphosphate [4-O-[(2R)-1-glycerylphosphonato]-N-acetyl-β-D-mannosaminyl-(1→4)-N-acetyl-α-D-glucosaminyl undecaprenyl diphosphate(3−)]: CHEBI:132211; formula C74H122N2O22P3, charge -3; SMILES CC(=O)N[C@H]1[C@@H](OP(=O)([O-])OP(=O)([O-])OC/C=C(/C)CC/C=C(/C)CC/C=C(/C)CC/C=C(/C)CC/C=C(/C)CC/C=C(/C)CC/C=C(/C)CC/C=C(/C)CC/C=C(\C)CC/C=C(\C)CCC=C(C)C)O[C@H](CO)[C@@H](O[C@@H]2O[C@H](CO)[C@@H](OP(=O)([O-])OC[C@H](O)CO)[C@H](O)[C@H]2NC(C)=O)[C@@H]1O
- CDP-glycerol [(2R)-CDP-glycerol(2−)]: CHEBI:58311; formula C12H19N3O13P2, charge -2; SMILES Nc1ccn([C@@H]2O[C@H](COP(=O)([O-])OP(=O)([O-])OC[C@H](O)CO)[C@@H](O)[C@H]2O)c(=O)n1
- 4-O-[di(2R)-glycerylphospho]-N-acetyl-beta-D-mannosaminyl-(1->4)-N-acetyl-alpha-D-glucosaminyl di-trans,octa-cis-undecaprenyl diphosphate [4-O-[di(2R)-1-glycerylphosphonato]-N-acetyl-β-D-mannosaminyl-(1→4)-N-acetyl-α-D-glucosaminyl undecaprenyl diphosphate(4−)]: CHEBI:133867; formula C77H128N2O27P4, charge -4; SMILES CC(=O)N[C@@H]1[C@H](O[C@H]2[C@H](O)[C@@H](NC(C)=O)[C@@H](OP(=O)([O-])OP(=O)([O-])OC/C=C(/C)CC/C=C(/C)CC/C=C(/C)CC/C=C(/C)CC/C=C(/C)CC/C=C(/C)CC/C=C(/C)CC/C=C(/C)CC/C=C(\C)CC/C=C(\C)CCC=C(C)C)O[C@@H]2CO)O[C@H](CO)[C@@H](OP(=O)([O-])OC[C@H](O)COP(=O)([O-])OC[C@H](O)CO)[C@@H]1O
- CMP [cytidine 5'-monophosphate(2−)]: CHEBI:60377; formula C9H12N3O8P, charge -2; SMILES Nc1ccn([C@@H]2O[C@H](COP(=O)([O-])[O-])[C@@H](O)[C@H]2O)c(=O)n1
- H(+) [hydron]: CHEBI:15378; formula H, charge 1; SMILES [H+]
Reaction SMILES (left to right): CC(=O)N[C@H]1[C@@H](OP(=O)([O-])OP(=O)([O-])OC/C=C(/C)CC/C=C(/C)CC/C=C(/C)CC/C=C(/C)CC/C=C(/C)CC/C=C(/C)CC/C=C(/C)CC/C=C(/C)CC/C=C(\C)CC/C=C(\C)CCC=C(C)C)O[C@H](CO)[C@@H](O[C@@H]2O[C@H](CO)[C@@H](OP(=O)([O-])OC[C@H](O)CO)[C@H](O)[C@H]2NC(C)=O)[C@@H]1O.NC1=NC(=O)N([C@@H]2O[C@H](COP(=O)([O-])OP(=O)([O-])OC[C@H](O)CO)[C@@H](O)[C@H]2O)C=C1>>CC(=O)N[C@@H]1[C@H](O[C@H]2[C@H](O)[C@@H](NC(C)=O)[C@@H](OP(=O)([O-])OP(=O)([O-])OC/C=C(/C)CC/C=C(/C)CC/C=C(/C)CC/C=C(/C)CC/C=C(/C)CC/C=C(/C)CC/C=C(/C)CC/C=C(/C)CC/C=C(\C)CC/C=C(\C)CCC=C(C)C)O[C@@H]2CO)O[C@H](CO)[C@@H](OP(=O)([O-])OC[C@H](O)COP(=O)([O-])OC[C@H](O)CO)[C@@H]1O.NC1=NC(=O)N([C@@H]2O[C@H](COP(=O)([O-])[O-])[C@@H](O)[C@H]2O)C=C1.[H+]
Status: approved, chemically balanced.
Cross-references: MetaCyc RXN-18006; KEGG R11612

Enzymes curated in Swiss-Prot (1 proteins, 1 organisms):
- Staphylococcus aureus (strain NCTC 8325 / PS 47): tarF, Teichoic acid glycerol-phosphate transferase (Q2G1C1; experimental; PMID:18215769)

Literature: PMID:24024634, PMID:21035733, PMID:18215769
